Ortholog: protein SSD1
KEGG ortholog K18748
Symbol: SSD1

Functional classification
  KEGG Orthology (KO) > Brite Hierarchies > Protein families: genetic information processing > Messenger RNA biogenesis
  Messenger RNA biogenesis > Eukaryotic type > mRNA surveillance and transport factors > Factors involved in mRNA localization > Other mRNA localization factors

Genes in model organisms
  Saccharomyces cerevisiae (budding yeast): SSD1
  Schizosaccharomyces pombe (fission yeast): sts5, SPOM_SPBC609.01

Cross-references
  COG: COG0557

References
  Kurischko C et al. Nucleocytoplasmic shuttling of Ssd1 defines the destiny of its bound mRNAs. Mol Microbiol 81:831-49 (2011) doi:10.1111/j.1365-2958.2011.07731.x
